Text mining of the figure suggests these Homo sapiens genes: GAS6, AXL, GRB2, KRAS, RALB, TBK1, MTOR

Caption: Oncogenic KRAS effector pathways. When a receptor tyrosine kinase (RTK) is activated by its ligand, KRAS binds to GTP, rendering it active until the GTP hydrolyzes to GDP, turning KRAS off. When KRAS is mutated, KRAS remains bound to GTP, leading to the overstimulation of KRAS signaling pathways, resulting in cell survival and proliferation, epithelial plasticity, and migration. The activation of RTK AXL by GAS6 is shown as a potential signaling pathway that can drive an epithelial-to-mesenchymal transition via the activation of KRAS.
Paper: Behind the Wheel of Epithelial Plasticity in KRAS-Driven Cancers. Emily N. Arner, et al. Front Oncol. 2019;9:1049. PMC6798880, F2
Pathway figure: Oncogenic KRAS effector pathways
